# Obexelimab (USAN/INN)
KEGG drug D11496
Also called: Obexelimab (genetical recombination) (JAN)

## Properties
* Formula: C6562H10108N1724O2044S50
* Exact mass: 147364.6041
* Mol weight: 147456.14
* Type: Peptide Monoclonal antibody
* Sequence: (Heavy chain) EVQLVESGGG LVKPGGSLKL SCAASGYTFT SYVMHWVRQA PGKGLEWIGY INPYNDGTKY NEKFQGRVTI SSDKSISTAY MELSSLRSED TAMYYCARGT YYYGTRVFDY WGQGTLVTVS SASTKGPSVF PLAPSSKSTS GGTAALGCLV KDYFPEPVTV SWNSGALTSG VHTFPAVLQS SGLYSLSSVV TVPSSSLGTQ TYICNVNHKP SNTKVDKKVE PKSCDKTHTC PPCPAPELLG GPSVFLFPPK PKDTLMISRT PEVTCVVVDV EHEDPEVKFN WYVDGVEVHN AKTKPREEQY NSTYRVVSVL TVLHQDWLNG KEYKCKVSNK AFPAPIEKTI SKAKGQPREP QVYTLPPSRE EMTKNQVSLT CLVKGFYPSD IAVEWESNGQ PENNYKTTPP VLDSDGSFFL YSKLTVDKSR WQQGNVFSCS VMHEALHNHY TQKSLSLSPG K (Light chain) DIVMTQSPAT LSLSPGERAT LSCRSSKSLQ NVNGNTYLYW FQQKPGQSPQ LLIYRMSNLN SGVPDRFSGS GSGTEFTLTI SSLEPEDFAV YYCMQHLEYP ITFGAGTKLE IKRTVAAPSV FIFPPSDEQL KSGTASVVCL LNNFYPREAK VQWKVDNALQ SGNSQESVTE QDSKDSTYSL SSTLTLSKAD YEKHKVYACE VTHQGLSSPV TKSFNRGEC (Disulfide bridge: H22-H96, H148-H204, H224-L219, H230-H'230, H233-H'233, H265-H325, H371-H429, H'22-H'96, H'148-H'204, H'224-L'219, H'265-H'325, H'371- H'429, L23-L93, L139-L199, L'23-L'93, L'139-L'199)

## Efficacy
* Immunomodulator, Anti-CD19 antibody

## Targets
* CD19

## Pathways of the targets
* B cell receptor signaling pathway (hsa04662)

## Classification
* Target-based classification of drugs > Cell surface molecules and ligands > Other cell surface molecules > CD molecules > CD19

## Cross-references
* CAS: 1690307-05-1
* PubChem: 384585472
